# 2,3-bisphosphoglycerate-independent phosphoglycerate mutase (gene GPMI, UniProt A6LFB1, HMDBP13279); also called BPG-independent PGAM, Phosphoglyceromutase, iPGM

Organism: Parabacteroides distasonis ATCC 8503
EC: 5.4.2.12
Specific function: Catalyzes the interconversion of 2-phosphoglycerate and 3-phosphoglycerate.
Domains: Metalloenzyme (PF01676), iPGM_N (PF06415)

## Pathways
Biosynthesis of amino acids (map01230); Biosynthesis of secondary metabolites (map01110); Carbon metabolism (map01200); Glycine, serine and threonine metabolism (map00260); glycolysis; Glycolysis / Gluconeogenesis (map00010); Methane metabolism (map00680); Microbial metabolism in diverse environments (map01120)

## Gene Ontology
Biological process: glucose catabolic process; glycolysis
Cellular component: cytoplasm
Molecular function: manganese ion binding; 2,3-bisphosphoglycerate-independent phosphoglycerate mutase activity

## References
PMID 17579514